Pathway: chorismate biosynthesis
Organism: Streptococcus pneumoniae (strain ATCC BAA-255 / R6)

Class: Metabolic intermediate biosynthesis

Sub-pathway: chorismate from D-erythrose 4-phosphate and phosphoenolpyruvate
Step 2 of 7: 3-dehydroquinate synthase, gene aroB (spr1233), UniProt Q8DPD1, EC 4.2.3.4
  7-phospho-2-dehydro-3-deoxy-D-arabino-heptonate = 3-dehydroquinate + phosphate [RHEA:21968]
  Cofactors: NAD(+), Co(2+), Zn(2+)
  Location: Cytoplasm
  Evidence for the pathway: by sequence model
Step 3 of 7: 3-dehydroquinate dehydratase, gene aroD (spr1235), UniProt P63589, EC 4.2.1.10
  3-dehydroquinate = 3-dehydroshikimate + H2O [RHEA:21096]
  Evidence for the pathway: by sequence model
Step 4 of 7: Shikimate dehydrogenase (NADP(+)), gene aroE (spr1234), UniProt P63596, EC 1.1.1.25
  shikimate + NADP(+) = 3-dehydroshikimate + NADPH + H(+) [RHEA:17737]
  Evidence for the pathway: by sequence model
Step 6 of 7: 3-phosphoshikimate 1-carboxyvinyltransferase, gene aroA (spr1229), UniProt Q8CWQ7, EC 2.5.1.19
  3-phosphoshikimate + phosphoenolpyruvate => 5-O-(1-carboxyvinyl)-3-phosphoshikimate + phosphate [RHEA:21256]
  Location: Cytoplasm
  Function: Catalyzes the transfer of the enolpyruvyl moiety of phosphoenolpyruvate (PEP) to the 5-hydroxyl of shikimate-3-phosphate (S3P) to produce enolpyruvyl shikimate-3-phosphate and inorganic phosphate.
  Evidence for the pathway: by sequence model
Step 7 of 7: Chorismate synthase, gene aroC (spr1232), UniProt P0A2Y7, EC 4.2.3.5
  5-O-(1-carboxyvinyl)-3-phosphoshikimate = chorismate + phosphate [RHEA:21020]
  Cofactors: FMNH2
  Evidence for the pathway: by sequence model
